A compound

Properties:
* Formula: C15H25N3O14P2
* Exact mass: 533.0812
* Mol weight: 533.32

Reactions:
* CDP-3,6-dideoxy-D-glucose <=> this compound (R04266, EC 5.1.3.10)

Pathways:
* O-Antigen nucleotide sugar biosynthesis (map00541)
* Metabolic pathways (map01100)
* Biosynthesis of nucleotide sugars (map01250)

Modules:
* CDP-Tyv biosynthesis, Glc-1P => CDP-Par => CDP-Tyv (M01029)

Classification:
* Nucleotide sugars [br08020.html] > Monosaccharides vs nucleotides

Name of this compound: CDP-3,6-dideoxy-D-mannose
KEGG compound C03599
Also called: CDP-tyvelose; CDP-alpha-D-tyvelose; CDP-3,6-dideoxy-alpha-D-arabino-hexose

Cross-references:
* PubChem: 6390
* ChEBI: 88237
* J-GLOBAL: J1.150.932K
